RHEA:42420: L-lysine + 2-oxoglutarate + O2 = (4R)-4-hydroxy-L-lysine + succinate + CO2

Participants:
- L-lysine [L-lysinium(1+)]: CHEBI:32551; formula C6H15N2O2, charge 1; SMILES [NH3+]CCCC[C@H]([NH3+])C(=O)[O-]
- 2-oxoglutarate [2-oxoglutarate(2−)]: CHEBI:16810; formula C5H4O5, charge -2; SMILES O=C([O-])CCC(=O)C(=O)[O-]
- O2 [dioxygen]: CHEBI:15379; formula O2, charge 0; SMILES O=O
- (4R)-4-hydroxy-L-lysine [(4R)-4-hydroxy-L-lysine(1+)]: CHEBI:77410; formula C6H15N2O3, charge 1; SMILES [NH3+]CC[C@@H](O)C[C@H]([NH3+])C(=O)[O-]
- succinate [succinate(2−)]: CHEBI:30031; formula C4H4O4, charge -2; SMILES O=C([O-])CCC(=O)[O-]
- CO2 [carbon dioxide]: CHEBI:16526; formula CO2, charge 0; SMILES O=C=O
Reaction SMILES (left to right): [NH3+]CCCC[C@H]([NH3+])C(=O)[O-].O=C([O-])CCC(=O)C(=O)[O-].O=O>>[NH3+]CC[C@@H](O)C[C@H]([NH3+])C(=O)[O-].O=C([O-])CCC(=O)[O-].O=C=O
Status: approved, chemically balanced.
Comment: submitter: Carine Vaxelaire (CEA) Published in: "Synthesis of mono- and dihydroxylated amino acids with new alpha-ketoglutarate-dependent dioxygenases: biocatalytic oxidation of C-H bonds." Baud D., Saaidi P.-L., Monfleur A., Harari M., Cuccaro J., Fossey A., Besnard M., Debard A., Mariage A., Pellouin V., Petit J.-L., Salanoubat M., Weissenbach J., de Berardinis V., Zaparucha A. ChemCatChem 6:3012-3017(2014)

Enzymes curated in Swiss-Prot (4 proteins, 4 organisms):
- Chitinophaga pinensis (strain ATCC 43595 / DSM 2588 / LMG 13176 / NBRC 15968 / NCIMB 11800 / UQM 2034): Cpin_2834, L-lysine 4-hydroxylase (C7PLM6; experimental)
- Flavobacterium johnsoniae (strain ATCC 17061 / DSM 2064 / JCM 8514 / BCRC 14874 / CCUG 350202 / NBRC 14942 / NCIMB 11054 / UW101) (Cytophaga johnsonae): Fjoh_3169, L-lysine 4-hydroxylase (A5FF23; experimental)
- Flavobacterium sp. (strain CF136): PMI10_03368, L-lysine 4-hydroxylase (J3BZS6; experimental)
- Niastella koreensis (strain DSM 17620 / KACC 11465 / NBRC 106392 / GR20-10): Niako_2766, L-lysine 4-hydroxylase (G8T8D0; experimental)
